Gerovital H3
Rattus norvegicus, Comparative Toxicogenomics Database, MeSH C004936

Gerovital H3 results in decreased activity of protein:
- Maoa (PMID 1109354)
